EC 3.1.13.B1: 5'-3' exoribonuclease (BRENDA)

Protein:
- RAT1 (Q02792); Saccharomyces cerevisiae [Park 2015]
- rnj (Q5JH57); Thermococcus kodakarensis [Clouet-d'Orval 2010]
- rnj (Q9V076); Pyrococcus abyssi, Pyrococcus abyssi GE5 / CNCM I-1302 / DSM 25543 [Clouet-d'Orval 2010]
- Saci_2362 (Q4J6E1); Sulfolobus acidocaldarius, Sulfolobus acidocaldarius DSM 639 [Märtens 2013]
- SSO0386 (Q980D0); Saccharolobus solfataricus, Saccharolobus solfataricus P2 [Hasenöhrl 2011]

Reaction and mechanism:
- exonucleolytic cleavage in the 5'- to 3'-direction to yield nucleoside 5'-phosphates (cleavage scheme, Rail/Rat1 mechanism and mechanism of RNAPII termination, overview); Saccharomyces cerevisiae [Park 2015]

Natural substrates and products:
- RNA + H2O -> 3'-phosphomononucleotides (the enzyme plays a major role in mRNA turnover); Sulfolobus acidocaldarius, Sulfolobus acidocaldarius DSM 639 [Märtens 2013]
- RNA + H2O -> 3'-phosphomononucleotides (the translation initiation factor a/eIF2(g) binds to the 5'-tri-phosphate terminus of mRNA to protect from 5'-to-3' directional decay and counteract the activity of Sso-RNase J); Saccharolobus solfataricus, Saccharolobus solfataricus P2 [Hasenöhrl 2011]

Substrates and products:
- nuclear yeast Rat1 catalyzes exonucleolytic cleavage of RNA in the 5'- to 3'-direction to yield nucleoside 5'-phosphates, it forms a complex with Rai1 that stabilizes Rat1 and helps target 5x02 monophosphate RNA by its diphosphohydrolase activity. The efficiency of termination increases as the RNA transcript undergoing degradation by Rat1 gets longer, which suggests that Rat1 may generate a driving force for dissociating RNAPII from the template while degrading the nascent transcripts to catch up to the polymerase. Rat1/Rai1 itself is not sufficient to terminate RNAPII in vitro. Yeast Rat1/Rai1 does not terminate Escherichia coli RNAP, implying that a specific interaction between Rat1/Rai1 and RNAPII may be required for termination. Rat1/Rai1 do not show ATPase activity, ATP hydrolysis may be crucial to promote RNAPII termination but is not driven by Rat1/Rai1. The 5'-3' exoribonuclease activity of Rat1 is essential for RNAPII termination, quantification of the remaining RNAs after Rat1/Rai1 treatment without or with ATP; Saccharomyces cerevisiae [Park 2015]
- pre-tRNA(Trp) is a poor substrate; Pyrococcus abyssi, Pyrococcus abyssi GE5 / CNCM I-1302 / DSM 25543 [Clouet-d'Orval 2010]
- using synthetic RNAs as well as 5'-end-labeled natural mRNAs from Sulfolobus solfataricus, no hints for an endonucleolytic activity are obtained; Saccharolobus solfataricus, Saccharolobus solfataricus P2 [Hasenöhrl 2011]
- (A)40 + 38 H2O -> adenosine + 39 AMP ((A)40 is a 40-nt-long synthetic RNA harboring a single radioactively labeled A nucleotide at the 5'-end. When compared with the triphosphorylated RNA, SSSO-RNase J displayes a twofold higher velocity in degrading mono-phosphorylated RNA and RNA bearing a 5'-hydroxyl group); Saccharolobus solfataricus, Saccharolobus solfataricus P2 [Hasenöhrl 2011]
- 5'-pA(A)39 + H2O -> 40 AMP (5'-pA(A)39 is a 40-nt-long synthetic RNA harboring a 5'-monophosphate and a single radioactively labeled A nucleotide at the 5'-end. When compared with the triphosphorylated RNA, the enzyme displayes a twofold higher velocity in degrading mono-phosphorylated RNA and RNA bearing a 5'-hydroxyl group); Saccharolobus solfataricus, Saccharolobus solfataricus P2 [Hasenöhrl 2011]
- 5'-pC-sR47 + H2O -> 5'-phosphomononucleotides (sR47 RNA labeled either at its 5' end as a 5'-[32P]monophosphate. The enzyme is a highly processive 5'-to-3'-exoribonuclease.The principal product of the 5' end-labeled RNA is [32P]GMP as guanosine is the 5'-nucleotide of sR47. Single-stranded DNA is degraded by the enzyme, suggesting that the it does not discriminate between ribose and 2'-deoxyribose nucleosides. Double-stranded DNA is resistant to degradation. The enzyme requires a free 5' end to initiate degradation); Pyrococcus abyssi, Pyrococcus abyssi GE5 / CNCM I-1302 / DSM 25543 [Clouet-d'Orval 2010]
- 5'-pppA(A)39 + H2O -> ATP + 39 AMP (5'-pppA(A)39 is a 40-nt-long synthetic RNA harboring a 5'-triphosphate and a single radioactively labeled A nucleotide at the 5'-end. When compared with the triphosphorylated RNA, the enzyme displayes a twofold higher velocity in degrading mono-phosphorylated RNA and RNA bearing a 5'-hydroxyl group); Saccharolobus solfataricus, Saccharolobus solfataricus P2 [Hasenöhrl 2011]
- 5'-pppA(A)41 + H2O -> ATP + 41 AMP (5'-pppA(A)41 is a 42-nt-long synthetic RNA harboring a 5'-tri-phosphate and a single radioactively labeled A nucleotide at the 5'-end. Decay of 5'-PPP-40A1 RNA results in either a single nucleotide or short oligoribonucleotides, indicating an exoribonucleolytic activity. Degradation with 5' to 3' directionality in vitro); Sulfolobus acidocaldarius, Sulfolobus acidocaldarius DSM 639 [Märtens 2013]
- RNA + H2O -> 3'-phosphomononucleotides (highly processive 5'-to-3'-exoribonuclease); Thermococcus kodakarensis [Clouet-d'Orval 2010]

Metals and ions:
- the addition of divalent ions to the reaction buffer does not stimulate the reaction; Pyrococcus abyssi [Clouet-d'Orval 2010]
- Mg2+ (absolutely required for catalysis); Saccharomyces cerevisiae [Park 2015]
- Mg2+ (activity is dependent on Mg2+); Sulfolobus acidocaldarius [Märtens 2013]
- Mg2+ (required for activity); Saccharolobus solfataricus [Hasenöhrl 2011]

Activators (+):
- NTP misincorporation induces RNAPII pausing and enhances termination by Rat1/Rai1. When ATP misincorporates into RNA transcripts, the elongation of RNAPII is significantly blocked, presumably due to the disruption and/or rearrangement of the RNAPII active center, RNAPII with a disrupted active center might be more effectively terminated by Rat1/Rai1; Saccharomyces cerevisiae [Park 2015]
- ATP (ATP significantly enhances Rat1/Rai1-mediated RNAPII termination. The ATP-dependent effect seems to be unique to Rat1/Rai1. ATP addition does not stimulate the processivity of Rat1. Rather, it slightly reduces the exonuclease activity because 1 mM of ATP is sufficient to chelate the Mg2+ ion necessary for the nuclease activity of Rat1, suggesting that ATP affects Rat1-mediated termination in a somewhat different manner); Saccharomyces cerevisiae [Park 2015]

Inhibitors (-):
- 1,10-phenanthroline (20 mM, strong inhibition); Pyrococcus abyssi [Clouet-d'Orval 2010]
- EDTA; Saccharomyces cerevisiae [Park 2015]
- initiation factor a/eIF2(gamma) (binding of translation initiation factor a/eIF2(gamma) to the 5'-end of mRNA counteracts the 5'-to-3' exoribonucleolytic activity in vitro. The factor binds by virtue of the gamma-subunit to the 5'-end of tri-phosphorylated mRNAs and thereby increases the stability of the 5'-part of mRNAs); Saccharolobus solfataricus [Hasenöhrl 2011]

Function:
- evolution (yeast Rat1 is evolutionarily well conserved from yeast to human (Xrn2 in human)); Saccharomyces cerevisiae [Park 2015]
- physiological function (the enzyme plays a major role in mRNA turnover); Sulfolobus acidocaldarius [Märtens 2013]
- physiological function (yeast Rat1 is an essential nuclear protein. Within a complex with Rai1, the 5'-3' exoribonuclease Rat1 promotes termination of RNA polymerase II (RNAPII) on protein-coding genes. The 5'-3' exoribonuclease activity of Rat1 is essential for RNAPII termination. Rat1 forms a complex with Rai1 that stabilizes Rat1 and helps target 5' monophosphate RNA by its diphosphohydrolase activity. Within a complex with Rai1, the 5'-3' exoribonuclease Rat1 promotes termination of RNAPII on protein-coding genes, overview. RNAPII is prone to more effective termination by Rat1/Rai1 when its catalytic site is disrupted due to NTP misincorporation, implying that paused RNAPII, which is often found in vivo near termination sites, can adopt a similar configuration to Rat1/Rai1 and trigger termination. Rat1/Rai1 itself is not sufficient to terminate RNAPII in vitro. Multiple-mechanistic features contribute to Rat1-mediated termination of RNAPII. NTP misincorporation induces RNAPII pausing and enhances termination by Rat1/Rai1, Rat1/Rai1 more effectively terminates RNAPII when a non-cognate NTP (ATP, CTP or UTP), rather than cognate GTP. Exoribonuclease activity is required for Rat1 not only to approach RNAPII but also to accumulate a sufficient driving force to dislodge the polymerase from the DNA template); Saccharomyces cerevisiae [Park 2015]

Localisation:
- nucleus; Saccharomyces cerevisiae [Park 2015]

Variants:
- to address the biological significance of Saci-aCPSF2, a deletion mutant is constructed, and the influence of SaciaCPSF2 on the transcriptome profile is assessed employing high throughput RNA sequencing; Sulfolobus acidocaldarius [Märtens 2013]
- E203A/D233A/D235A (site-directed mutagenesis, mutation of three active site residues, mutant rat1EDD does not show 5'-3' exoribonuclease activity, and rat1EDD/Rai1 complex does not degrade RNAs or decrease RNAPII elongation, demonstrating that RNA degradation by exonuclease activity is critical to RNAPII termination); Saccharomyces cerevisiae [Park 2015]
- E209A (significantly reduced activity compared with the wild type protein); Pyrococcus abyssi [Clouet-d'Orval 2010]
- H388A (significantly reduced activity compared with the wild type protein); Pyrococcus abyssi [Clouet-d'Orval 2010]
- H410A (mutant enzyme has full activity); Pyrococcus abyssi [Clouet-d'Orval 2010]
- H410V (significant loss of activity); Thermococcus kodakarensis [Clouet-d'Orval 2010]
- H86A (significantly reduced activity compared with the wild type protein); Pyrococcus abyssi [Clouet-d'Orval 2010]

pH optimum:
- 6.5-8; Pyrococcus abyssi [Clouet-d'Orval 2010]
- 7 (assay at); Saccharolobus solfataricus [Hasenöhrl 2011]
- 7.5 (assay at); Thermococcus kodakarensis, Sulfolobus acidocaldarius [Clouet-d'Orval 2010, Märtens 2013]
- 8 (assay at); Saccharomyces cerevisiae [Park 2015]

Temperature optimum:
- 30 °C (assay at); Saccharomyces cerevisiae [Park 2015]
- 65 °C (assay at); Pyrococcus abyssi, Thermococcus kodakarensis, Sulfolobus acidocaldarius, Saccharolobus solfataricus [Clouet-d'Orval 2010, Märtens 2013, Hasenöhrl 2011]
- 95 °C (activity increases with temperature up to 95°C, the maximum temperature tested); Pyrococcus abyssi [Clouet-d'Orval 2010]

Cloning:
- expression in Escherichia col; Sulfolobus acidocaldarius [Märtens 2013]
- expression in Escherichia coli; Pyrococcus abyssi, Thermococcus kodakarensis, Saccharolobus solfataricus [Clouet-d'Orval 2010, Hasenöhrl 2011]
- recombinant overexpression of His6-tagged Rat1 in Escherichia coli strain BL21 Codon-Plus(DE3)RIL. The recombinant Rat1/Rai1 cannot terminate Escherichia coli RNAP in vitro and addition of each NTP has no effect either; Saccharomyces cerevisiae [Park 2015]

Purification:
- recombinant His6-tagged Rat1 from Escherichia coli strain BL21 Codon-Plus (DE3) RIL by nickel affinity chromatography and anion exchange chromatography, followed by gel filtration; Saccharomyces cerevisiae [Park 2015]

Names used:
- 5'-3' exoribonuclease 2 (UniProt); Saccharomyces cerevisiae [Park 2015]
- 5'-to-3' exoribonuclease; Saccharolobus solfataricus [Hasenöhrl 2011]
- Pab-RNase J; Pyrococcus abyssi [Clouet-d'Orval 2010]
- PAB1751; Pyrococcus abyssi [Clouet-d'Orval 2010]
- Rat1; Saccharomyces cerevisiae [Park 2015]
- Saci-aCPSF2; Sulfolobus acidocaldarius [Märtens 2013]
- Saci2362 (locus name); Sulfolobus acidocaldarius [Märtens 2013]
- Sso-RNase J (misleading); Saccharolobus solfataricus [Hasenöhrl 2011]
- SSO0386 (locus name); Saccharolobus solfataricus [Hasenöhrl 2011]
- Tk-RNase J; Thermococcus kodakarensis [Clouet-d'Orval 2010]
- Tk1469; Thermococcus kodakarensis [Clouet-d'Orval 2010]

References:
[Clouet-d'Orval 2010] Clouet-d'Orval, B.; Rinaldi, D.; Quentin, Y.; Carpousis, A.J. Euryarchaeal beta-CASP proteins with homology to bacterial RNase J Have 5'- to 3'-exoribonuclease activity (2010), J. Biol. Chem., 285, 17574-17583.
[Märtens 2013] Märtens, B.; Amman, F.; Manoharadas, S.; Zeichen, L.; Orell, A.; Albers, S.V.; Hofacker, I.; Bläsi, U. Alterations of the transcriptome of Sulfolobus acidocaldarius by exoribonuclease aCPSF2 (2013), PLoS One, 8, e76569.
[Hasenöhrl 2011] Hasenöhrl, D.; Konrat, R.; Bläsi, U. Identification of an RNase J ortholog in Sulfolobus solfataricus: implications for 5'-to-3' directional decay and 5'-end protection of mRNA in crenarchaeota (2011), RNA, 17, 99-107.
[Park 2015] Park, J.; Kang, M.; Kim, M. Unraveling the mechanistic features of RNA polymerase II termination by the 5'-3' exoribonuclease Rat1 (2015), Nucleic Acids Res., 43, 2625-2637 .